# Cytoplasm (part 2 of 2)
Organism: Homo sapiens
Source: UniProt location, location

Members (5703):
MIF, MIF4GD, MINK1, MIOX, MIR155HG, MISP, MITF, MKKS, MKLN1, MKNK1, MKNK2, MKRN2, MKS1, MLC1, MLF1, MLF2, MLIP, MLKL, MLLT11, MLPH, MLST8, MLX, MLXIP, MLYCD, MMAA, MMACHC, MMADHC, MMP14, MMP3, MMS19, MMUT, MNDA, MNS1, MOAP1, MOB1B, MOB2, MOB4, MOBP, MOCS2, MOCS3, MOGAT2, MOGAT3, MOK, MORC2, MORN4, MOS, MOV10, MOV10L1, MPG, MPHOSPH6
MPHOSPH9, MPI, MPLKIP, MPP2, MPP4, MPP7, MPRIP, MPST, MRFAP1, MRI1, MROH2B, MRPS27, MRTFA, MRTO4, MS4A3, MSI1, MSI2, MSN, MSRA, MSRB1, MSTO1, MT-RNR2, MTA1, MTA3, MTAP, MTCL1, MTCL2, MTDH, MTF1, MTHFD1, MTHFS, MTM1, MTMR1, MTMR12, MTMR14, MTMR2, MTMR3, MTMR6, MTMR7, MTMR9, MTOR, MTPAP, MTPN, MTR, MTRNR2L1, MTRNR2L10, MTRNR2L11, MTRNR2L12, MTRNR2L13, MTRNR2L2
MTRNR2L3, MTRNR2L4, MTRNR2L5, MTRNR2L6, MTRNR2L7, MTRNR2L8, MTRNR2L9, MTRR, MTSS1, MTSS2, MTURN, MTUS2, MUCL3, MUSTN1, MVB12A, MVD, MVK, MVP, MX1, MX2, MXRA8, MYBBP1A, MYBPHL, MYC, MYCBP, MYCBP2, MYCBPAP, MYCNOS, MYD88, MYH1, MYH13, MYH15, MYH2, MYH3, MYH4, MYH6, MYH7, MYH8, MYH9, MYL2, MYL9, MYLIP, MYLK, MYLK2, MYLK3, MYO10, MYO15A, MYO15B, MYO16, MYO18A
MYO18B, MYO19, MYO1C, MYO1D, MYO1E, MYO3A, MYO3B, MYO5B, MYO6, MYO7A, MYO7B, MYO9A, MYO9B, MYOM1, MYOM2, MYOM3, MYOT, MYOZ2, MYOZ3, MYPN, MYRF, MYRIP, MYSM1, MYZAP, MZB1, MZT1, MZT2A, MZT2B, Mgu, N4BP1, N4BP2, NAA10, NAA11, NAA15, NAA20, NAA25, NAA30, NAA35, NAA38, NAA40, NAA50, NAA80, NACA, NACA2, NACAD, NACC1, NAF1, NAMPT, NANOS1, NANOS2
NANOS3, NAP1L1, NAP1L4, NAPRT, NARS1, NASP, NAT1, NAT2, NAT8L, NAV1, NBAS, NBDY, NBEA, NBPF1, NBPF10, NBPF11, NBPF12, NBPF14, NBPF15, NBPF19, NBPF20, NBPF26, NBPF3, NBPF4, NBPF5P, NBPF6, NBPF7P, NBPF8, NBPF9, NBR1, NCAPD2, NCAPG, NCAPH, NCBP1, NCBP2, NCBP3, NCCRP1, NCDN, NCF1, NCF1B, NCF1C, NCF2, NCF4, NCK1, NCK2, NCKAP1L, NCKAP5L, NCL, NCOA3, NCS1
NDE1, NDEL1, NDOR1, NDRG1, NDRG2, NDRG4, NEB, NEBL, NECAB1, NECAB2, NEDD1, NEDD4, NEDD4L, NEDD9, NEFH, NEFL, NEFM, NEIL1, NEK1, NEK2, NEK3, NEK4, NEK6, NEK7, NEK8, NEK9, NELL1, NEMF, NET1, NEU2, NEURL1, NEURL1B, NEURL2, NEURL3, NEURL4, NEUROD1, NEXMIF, NEXN, NFAT5, NFATC1, NFATC2, NFATC2IP, NFATC3, NFATC4, NFE2, NFE2L2, NFKB1, NFKB2, NFKBIA, NFKBIB
NFKBIE, NFS1, NFU1, NGB, NGDN, NGEF, NGFR, NGLY1, NHERF1, NHERF4, NHLRC2, NIBAN1, NIBAN2, NICOL1, NIF3L1, NIN, NINL, NIPSNAP3A, NISCH, NIT1, NIT2, NKD1, NKD2, NKIRAS1, NKIRAS2, NLK, NLN, NLRC3, NLRC4, NLRC5, NLRP1, NLRP10, NLRP12, NLRP14, NLRP2, NLRP2B, NLRP3, NLRP5, NLRP6, NLRP8, NLRP9, NMD3, NME1, NME2, NME3, NME5, NME7, NME8, NME9, NMI
NMNAT2, NMRAL1, NMT1, NMT2, NNMT, NOCT, NOD1, NOD2, NOL12, NOLC1, NOP56, NOS2, NOS3, NOSIP, NOSTRIN, NOTCH2, NOTCH2NLA, NOX4, NOXA1, NPEPPS, NPHP1, NPHP4, NPL, NPLOC4, NPM1, NPSR1, NQO1, NQO2, NR0B1, NR0B2, NR1D1, NR1D2, NR1H3, NR1I3, NR3C1, NR3C2, NR4A1, NR4A2, NRBF2, NRBP1, NRBP2, NREP, NRL, NRP1, NSF, NSFL1C, NSMCE3, NSMF, NSUN2, NSUN6
NT5C, NT5C1A, NT5C1B, NT5C2, NT5C3A, NT5C3B, NT5DC2, NTAN1, NTAQ1, NTN1, NTRK2, NUAK1, NUBP1, NUBP2, NUCB1, NUCB2, NUDC, NUDCD1, NUDCD2, NUDT1, NUDT10, NUDT11, NUDT12, NUDT14, NUDT16, NUDT21, NUDT3, NUDT4, NUDT4B, NUDT6, NUFIP2, NUMA1, NUMBL, NUP62, NUP85, NUPR1, NUSAP1, NUTF2, NUTM1, NWD1, NXF1, NXF2B, NXF3, NXF5, NXN, NXT1, NXT2, OAS1, OAS2, OAS3
OASL, OAZ3, OBSCN, OBSL1, ODAD1, ODAD2, ODAD3, ODAD4, ODAM, ODF1, ODF2, ODF2L, OFD1, OGA, OGFOD1, OGFR, OGT, OLA1, OLAH, OLFM2, OLIG2, OMP, OOEP, OOSP2, OPHN1, OPLAH, OPN1SW, OPN3, OPTN, OSBP, OSBPL10, OSBPL2, OSBPL3, OSBPL6, OSBPL7, OSGEP, OSTF1, OTUB1, OTUD3, OTUD4, OTUD7A, OTUD7B, OTULIN, OTULINL, OXSR1, PA2G4, PAAT, PABIR1, PABPC1, PABPC1L
PABPC3, PABPC4, PABPC5, PABPN1, PABPN1L, PACRG, PACSIN1, PACSIN2, PACSIN3, PADI1, PADI2, PADI3, PADI4, PADI6, PAFAH1B1, PAFAH1B2, PAFAH1B3, PAFAH2, PAGE4, PAIP1, PAIP2, PAK1, PAK3, PAK4, PAK5, PAK6, PALD1, PALLD, PALM3, PALMD, PAN2, PAN3, PANK1, PANK3, PANK4, PAOX, PAPOLA, PARD3, PARD6A, PARD6B, PARD6G, PARK7, PARN, PARP1, PARP10, PARP12, PARP14, PARP3, PARP4, PARP9
PARPBP, PARVA, PARVB, PARVG, PASK, PATJ, PATL1, PATL2, PAWR, PBOV1, PBXIP1, PCBD1, PCBP1, PCBP2, PCBP3, PCBP4, PCID2, PCK1, PCLAF, PCM1, PCMT1, PCMTD1, PCMTD2, PCNT, PCOTH, PCSK9, PCTP, PCYT1A, PCYT1B, PDC, PDCD10, PDCD4, PDCD6, PDCD6IP, PDCL3, PDE10A, PDE11A, PDE1B, PDE2A, PDE3A, PDE4A, PDE4B, PDE4D, PDE4DIP, PDE6D, PDE7A, PDE9A, PDGFC, PDLIM1, PDLIM2
PDLIM3, PDLIM4, PDLIM5, PDLIM7, PDPK1, PDPK2P, PDRG1, PDX1, PDXK, PDXP, PDZD11, PDZD2, PDZD4, PDZRN3, PEA15, PEAK1, PEBP1, PEF1, PEG10, PEG3, PELO, PELP1, PER1, PER2, PER3, PERM1, PERP, PEX1, PEX19, PEX5, PEX5L, PEX6, PEX7, PFAS, PFDN2, PFDN4, PFDN5, PFKL, PFKM, PFKP, PFN1, PFN2, PFN3, PFN4, PGD, PGK1, PGK2, PGLS, PGM1, PGM2
PGM2L1, PGM5, PGPEP1, PGR, PHACTR1, PHACTR4, PHAF1, PHAX, PHB1, PHB2, PHF1, PHF23, PHLDA1, PHLDA2, PHLDA3, PHLDB2, PHLPP1, PHLPP2, PHPT1, PI4K2B, PI4KA, PI4KB, PIAS1, PIAS3, PIBF1, PICK1, PID1, PIDD1, PIERCE1, PIERCE2, PIGH, PIK3AP1, PIK3C2A, PIK3C2B, PIK3CB, PIK3CD, PIK3CG, PIK3R5, PIK3R6, PIM1, PIM3, PIN1, PIN4, PINK1, PIP4K2A, PIP4K2B, PIP4K2C, PIP5K1A, PIP5K1B, PIP5K1C
PIP5KL1, PIPSL, PIR, PISD, PITHD1, PITPNA, PITPNC1, PITPNM1, PITX2, PIWIL1, PIWIL2, PIWIL3, PIWIL4, PJA2, PKHD1, PKM, PKN1, PKN2, PKN3, PKP1, PKP2, PKP3, PKP4, PLA2G12A, PLA2G2E, PLA2G3, PLA2G4A, PLA2G4B, PLA2G4D, PLA2G4E, PLA2G4F, PLA2G6, PLAA, PLAAT1, PLAAT2, PLAAT3, PLAAT5, PLCB1, PLCB3, PLCD3, PLCD4, PLCE1, PLCH1, PLCH2, PLCL1, PLCL2, PLCXD1, PLCXD3, PLCZ1, PLD1
PLEC, PLEK2, PLEKHA1, PLEKHA2, PLEKHA4, PLEKHA5, PLEKHA7, PLEKHB1, PLEKHF1, PLEKHG3, PLEKHG4B, PLEKHG5, PLEKHG6, PLEKHH2, PLEKHM2, PLEKHM3, PLEKHO1, PLIN3, PLIN4, PLIN5, PLK1, PLK2, PLK3, PLK4, PLK5, PLS1, PLS3, PLSCR1, PLVAP, PML, PMM1, PMM2, PMP2, PMVK, PNCK, PNKD, PNP, PNPLA1, PNPLA2, PNPT1, PNRC2, POC1A, POC1B, POC5, PODN, POGZ, POLA1, POLB, POLD3, POLDIP3
POLR1C, POLR2A, POLR3A, POLR3B, POLR3G, POMP, POP7, POTEF, POTEKP, POU2AF2, POU2AF3, POU2F2, POU4F1, POU4F2, POU4F3, POU5F1, POU5F1B, PPA1, PPARG, PPARGC1A, PPEF2, PPFIA1, PPFIA2, PPFIA3, PPFIA4, PPFIBP1, PPHLN1, PPIA, PPIAL4A, PPIAL4C, PPIAL4D, PPIAL4E, PPIAL4F, PPIAL4G, PPIAL4H, PPIC, PPID, PPIH, PPIP5K1, PPIP5K2, PPL, PPM1A, PPM1B, PPM1D, PPM1E, PPM1G, PPM1H, PPP1CA, PPP1CB, PPP1CC
PPP1R12A, PPP1R12B, PPP1R12C, PPP1R13B, PPP1R13L, PPP1R14A, PPP1R14B, PPP1R14C, PPP1R14D, PPP1R18, PPP1R1B, PPP1R1C, PPP1R35, PPP1R42, PPP1R9A, PPP1R9B, PPP2CA, PPP2CB, PPP2R1A, PPP2R2B, PPP2R2D, PPP2R3C, PPP2R5A, PPP2R5B, PPP2R5D, PPP2R5E, PPP3CA, PPP3CB, PPP3R1, PPP4C, PPP4R2, PPP4R3A, PPP4R3B, PPP4R4, PPP5C, PPP6C, PPP6R1, PPP6R2, PPP6R3, PRAG1, PRAME, PRC1, PRDM1, PRDM11, PRDM16, PRDX1, PRDX2, PRDX3, PRDX4, PRDX6
PREP, PREPL, PREX1, PRICKLE1, PRICKLE3, PRKAA1, PRKAA2, PRKACA, PRKACB, PRKAR2A, PRKAR2B, PRKCA, PRKCB, PRKCD, PRKCE, PRKCG, PRKCH, PRKCI, PRKCQ, PRKCZ, PRKD1, PRKD2, PRKD3, PRKDC, PRKG1, PRKN, PRKRA, PRKX, PRMT1, PRMT2, PRMT3, PRMT5, PRMT7, PRMT9, PROSER3, PRPF19, PRPH, PRR11, PRR7, PRRC1, PRRC2A, PRRC2C, PRSS42P, PRSS55, PRUNE1, PRUNE2, PRX, PRXL2A, PRXL2B, PSKH1
PSMA1, PSMA2, PSMA3, PSMA4, PSMA5, PSMA6, PSMA7, PSMB1, PSMB10, PSMB11, PSMB2, PSMB3, PSMB4, PSMB5, PSMB6, PSMB7, PSMB8, PSMB9, PSMC1, PSMC2, PSMC3, PSMC4, PSMC5, PSMC6, PSMD10, PSMD11, PSME3, PSME4, PSMF1, PSMG1, PSPC1, PSPH, PSRC1, PSTPIP1, PSTPIP2, PTEN, PTER, PTF1A, PTGDS, PTGES, PTGES2, PTGES3, PTGR1, PTGR2, PTHLH, PTK2, PTK2B, PTK6, PTOV1, PTP4A1
PTP4A2, PTPA, PTPN11, PTPN12, PTPN13, PTPN14, PTPN18, PTPN20, PTPN21, PTPN22, PTPN23, PTPN3, PTPN4, PTPN6, PTPN7, PTPN9, PTPRE, PTPRH, PTPRR, PTTG1, PTTG1IP, PTTG2, PTTG3P, PUM1, PUM2, PUS1, PUS10, PXDNL, PXK, PXN, PYCARD, PYCR2, PYCR3, PYDC1, PYDC2, PYGL, PYM1, PYROXD1, Q1T7F1, QARS1, QKI, QRICH1, QRICH2, QTRT1, QTRT2, RAB10, RAB11FIP3, RAB11FIP4, RAB11FIP5, RAB1A
RAB1B, RAB1C, RAB23, RAB24, RAB28, RAB29, RAB30, RAB34, RAB3A, RAB3GAP1, RAB3GAP2, RAB3IP, RAB40AL, RAB40B, RAB40C, RAB41, RAB4A, RAB5A, RAB6C, RAB8A, RABAC1, RABEP1, RABEP2, RABEPK, RABGAP1, RABGEF1, RABL2B, RABL6, RAC1, RAC2, RAC3, RACGAP1, RACK1, RAD18, RAD21, RAD23B, RAD51, RAD51C, RAD51D, RAE1, RAF1, RAI1, RAI14, RALBP1, RALGAPA1, RALGAPA2, RALGDS, RALGPS1, RALGPS2, RAN
RANBP10, RANBP17, RANBP3, RANBP3L, RANBP6, RANBP9, RANGAP1, RANGRF, RAP1A, RAP1B, RAP1BL, RAP1GAP2, RAP1GDS1, RAP2C, RAPGEF2, RAPGEF4, RAPGEF6, RAPH1, RAPSN, RARA, RARB, RARG, RARS1, RASA1, RASA2, RASA4, RASA4B, RASAL3, RASD1, RASEF, RASGRF2, RASGRP1, RASGRP2, RASGRP4, RASIP1, RASSF1, RASSF10, RASSF2, RASSF3, RASSF5, RASSF7, RAVER1, RAVER2, RB1, RB1CC1, RBBP6, RBFOX1, RBFOX2, RBFOX3, RBKS
RBM14, RBM19, RBM20, RBM22, RBM24, RBM25, RBM27, RBM3, RBM33, RBM38, RBM4, RBM42, RBM44, RBM45, RBM46, RBM47, RBM8A, RBMS3, RBP1, RBP2, RBP5, RBP7, RBPJ, RBPMS, RBPMS2, RBX1, RC3H1, RC3H2, RCC1, RCC2, RCHY1, RD3, RDM1, RDX, RECQL4, REG3G, RELA, RELB, RELT, REPIN1, REPS2, RERG, REST, REXO1L1P, REXO2, RFFL, RFK, RFLNA, RFLNB, RFPL1
RFPL3, RFPL4A, RFTN1, RFWD3, RFX2, RFXANK, RGCC, RGN, RGP1, RGPD6, RGS1, RGS10, RGS12, RGS14, RGS17, RGS18, RGS2, RGS20, RGS22, RGS3, RGS5, RGS6, RGS7, RGS7BP, RHEB, RHEBL1, RHOA, RHOF, RHOH, RHOQ, RHPN2, RIBC1, RIBC2, RIC1, RIC8A, RIC8B, RIDA, RIF1, RIGI, RILPL1, RILPL2, RIMBP3, RIMBP3B, RIMBP3C, RIMKLA, RIMKLB, RIMOC1, RIN1, RIN2, RIN3
RINT1, RIOK1, RIOK2, RIOK3, RIPK1, RIPK2, RIPK3, RIPK4, RIPOR1, RIPOR2, RITA1, RLBP1, RMDN1, RMDN2, RMDN3, RMND5A, RMND5B, RNASEH1, RNASEL, RND1, RNF10, RNF11, RNF111, RNF112, RNF114, RNF115, RNF123, RNF126, RNF128, RNF130, RNF135, RNF14, RNF144B, RNF146, RNF151, RNF157, RNF166, RNF17, RNF182, RNF187, RNF19A, RNF2, RNF207, RNF213, RNF216, RNF217, RNF220, RNF25, RNF31, RNF32
RNF32-DT, RNF34, RNF39, RNF4, RNF6, RNF7, RNF8, RNH1, RNPS1, RO60, ROCK1, ROCK2, RP1, RP1L1, RPAIN, RPAP2, RPE65, RPGR, RPGRIP1L, RPH3AL, RPL10, RPL10A, RPL10L, RPL11, RPL12, RPL13, RPL13A, RPL14, RPL15, RPL17, RPL18, RPL18A, RPL19, RPL21, RPL22, RPL23, RPL23A, RPL24, RPL26, RPL27, RPL27A, RPL28, RPL29, RPL3, RPL30, RPL31, RPL32, RPL34, RPL35, RPL35A
RPL36, RPL36A, RPL36AL, RPL37, RPL37A, RPL38, RPL39, RPL39L, RPL4, RPL41, RPL5, RPL6, RPL7, RPL7A, RPL8, RPL9P8, RPLP0, RPRM, RPS10, RPS11, RPS12, RPS13, RPS14, RPS15, RPS15A, RPS16, RPS17, RPS18, RPS19, RPS2, RPS20, RPS21, RPS23, RPS24, RPS25, RPS26, RPS27, RPS27A, RPS28, RPS29, RPS3, RPS3A, RPS4X, RPS5, RPS6, RPS6KA1, RPS6KA2, RPS6KA3, RPS6KA5, RPS6KA6
RPS6KB2, RPS6KC1, RPS7, RPS8, RPS9, RPSA, RPSA2, RPTOR, RPUSD4, RRAGA, RRAGB, RRAGC, RRAGD, RRM1, RRM2, RRM2B, RRP7A, RSPH1, RSPH10B, RSPH10B2, RSPH14, RSPH3, RSPH4A, RSPH6A, RSPH9, RSRC1, RTCB, RTN2, RTP4, RTRAF, RTTN, RUFY3, RUNX2, RUNX3, RUSC1, RUSC2, RUVBL1, RUVBL2, RWDD3, RXRA, RXRB, RXRG, RYBP, RYK, S100A1, S100A11, S100A12, S100A13, S100A14, S100A16
S100A3, S100A4, S100A6, S100A7, S100A7A, S100A8, S100A9, S100B, S100P, SAC3D1, SACS, SAFB2, SALL4, SAMD4A, SAMD4B, SAMD5, SAMD7, SAMD9, SAMM50, SAMSN1, SAP18, SAP25, SAPCD2, SAR1A, SAR1B, SARG, SARM1, SARS1, SART3, SASH1, SASS6, SAT1, SAT2, SAV1, SAXO1, SAXO4, SBDS, SBF1, SBF2, SBK1, SCAI, SCEL, SCFD1, SCGN, SCHIP1, SCIN, SCLT1, SCLY, SCN5A, SCNN1A
SCOC, SCP2, SCRIB, SCRN1, SCYL1, SCYL3, SDCBP, SDCBP2, SDCCAG8, SDE2, SDF4, SDR9C7, SDS, SEC14L1, SEC14L2, SEC16A, SEC23A, SEC23B, SEC24A, SEC24B, SEC24C, SEC24D, SEC31A, SEC31B, SELENBP1, SELENOM, SELENOS, SELENOW, SEMA6D, SENP1, SENP2, SENP3, SENP7, SEPHS1, SEPSECS, SEPTIN1, SEPTIN10, SEPTIN11, SEPTIN12, SEPTIN14, SEPTIN2, SEPTIN3, SEPTIN4, SEPTIN5, SEPTIN6, SEPTIN7, SEPTIN8, SEPTIN9, SERBP1, SERF1A
SERGEF, SERHL2, SERINC3, SERINC5, SERPINA9, SERPINB1, SERPINB10, SERPINB11, SERPINB12, SERPINB13, SERPINB2, SERPINB3, SERPINB4, SERPINB6, SERPINB7, SERPINB8, SERPINB9, SERTAD2, SESN1, SESN2, SESN3, SET, SETD1A, SETD1B, SETD3, SETD4, SETDB1, SETSIP, SETX, SFI1, SFN, SFPQ, SFTA3, SGCA, SGCB, SGCD, SGCE, SGCG, SGCZ, SGK1, SGK2, SGO1, SGSM1, SGSM2, SGSM3, SGTA, SH2B1, SH2B2, SH2D1A, SH2D2A
SH2D3C, SH2D4A, SH3BGRL, SH3BGRL3, SH3BP1, SH3D19, SH3GL1, SH3GL2, SH3GL3, SH3GLB1, SH3GLB2, SH3KBP1, SH3PXD2A, SH3PXD2B, SH3RF1, SHANK1, SHANK2, SHANK3, SHARPIN, SHB, SHC1, SHCBP1, SHCBP1L, SHFL, SHMT1, SHMT2, SHOC2, SHPK, SHQ1, SHROOM1, SHROOM2, SHROOM3, SHROOM4, SHTN1, SIAE, SIAH1, SIAH2, SIK1, SIK2, SIK3, SIKE1, SIMC1, SIPA1, SIPA1L1, SIRT1, SIRT2, SIRT5, SIRT7, SIVA1, SIX1
SIX4, SIX5, SKA1, SKA2, SKA3, SKAP1, SKAP2, SKIC2, SKIC3, SKIC8, SKOR2, SKP2, SLA, SLA2, SLAIN1, SLAIN2, SLBP, SLC16A7, SLC24A4, SLC25A17, SLC27A1, SLC2A10, SLC2A12, SLC2A4, SLC2A4RG, SLC30A1, SLC38A8, SLC39A11, SLC39A9, SLC46A1, SLC4A1AP, SLC52A3, SLC5A5, SLC7A6OS, SLC8A3, SLCO2A1, SLF1, SLFN12, SLFN13, SLK, SLMAP, SLU7, SMAD1, SMAD2, SMAD3, SMAD4, SMAD5, SMAD7, SMAD9, SMAP2
SMARCC1, SMC2, SMC4, SMCP, SMCR8, SMG1, SMG5, SMG6, SMG7, SMIM45, SMN1, SMOX, SMTN, SMTNL1, SMU1, SMURF1, SMURF2, SMYD1, SMYD2, SMYD3, SMYD4, SMYD5, SNAI1, SNAI2, SNAP25, SNAP29, SNAP47, SNAPIN, SNCA, SNCAIP, SNCB, SNCG, SND1, SNF8, SNORC, SNRPB, SNRPD1, SNRPD2, SNRPD3, SNRPE, SNRPF, SNRPG, SNTA1, SNTB1, SNTB2, SNTG1, SNTG2, SNUPN, SNX10, SNX11
SNX15, SNX16, SNX17, SNX20, SNX27, SNX33, SNX5, SNX6, SNX9, SOCS2, SOCS7, SOD1, SOHLH1, SOHLH2, SORBS1, SORBS2, SORBS3, SOX10, SOX13, SOX2, SOX30, SOX6, SOX7, SP1, SP100, SP140, SPACA9, SPAG1, SPAG16, SPAG17, SPAG4, SPAG5, SPAG6, SPAG8, SPAG9, SPANXA1, SPANXB1, SPANXC, SPANXD, SPART, SPAST, SPATA13, SPATA17, SPATA18, SPATA2, SPATA24, SPATA33, SPATA7, SPATC1, SPATC1L
SPATS2, SPATS2L, SPDL1, SPDYC, SPECC1L, SPEF1, SPEF2, SPEM1, SPG11, SPG21, SPHK1, SPHK2, SPHKAP, SPIB, SPICE1, SPIN4, SPINT1, SPINT2, SPIRE1, SPIRE2, SPMIP10, SPMIP11, SPMIP4, SPMIP5, SPMIP6, SPMIP8, SPMIP9, SPOP, SPOUT1, SPR, SPRED2, SPRR1A, SPRR1B, SPRR2B, SPRR2D, SPRR2E, SPRR2F, SPRR2G, SPRR3, SPRR4, SPRY1, SPRY2, SPRY3, SPRY4, SPSB1, SPSB2, SPSB4, SPTA1, SPTAN1, SPTB
SPTBN1, SPTBN2, SPTBN4, SPTBN5, SPZ1, SQSTM1, SRA1, SRC, SRCIN1, SRFBP1, SRGAP2, SRI, SRMS, SRP14, SRP19, SRP54, SRP68, SRP72, SRP9, SRPK1, SRPK2, SRPK3, SRPX2, SRRD, SRRT, SRSF1, SRSF10, SRSF3, SRSF7, SRXN1, SRY, SSC5D, SSH1, SSH2, SSH3, SSNA1, SSTR2, SSU72, SSUH2, SSX1, SSX2IP, ST13, ST13P4, ST13P5, STAB2, STAC, STAC2, STAC3, STAM, STAM2
STAMBP, STAP1, STAP2, STARD10, STARD13, STARD9, STAT1, STAT2, STAT3, STAT4, STAT5A, STAT5B, STAT6, STAU1, STAU2, STEEP1, STH, STIL, STIM1, STING1, STIP1, STK11, STK11IP, STK16, STK24, STK25, STK26, STK3, STK33, STK35, STK36, STK38, STK38L, STK39, STK4, STK40, STMN1, STMN2, STMN3, STOM, STOML2, STON1, STON2, STOX1, STPG1, STPG4, STRA8, STRADA, STRADB, STRAP
STRBP, STRIP1, STRIP2, STRN, STRN3, STRN4, STUB1, STX16, STX17, STX19, STX1B, STXBP1, STXBP3, STXBP4, STXBP5, STXBP5L, STXBP6, STYX, STYXL2, SUFU, SUGT1, SULT1A1, SULT1A2, SULT1A3, SULT1A4, SULT1B1, SULT1C2, SULT1C3, SULT1C4, SULT1E1, SULT2A1, SULT2B1, SULT4A1, SULT6B1, SUMO1, SUMO3, SVBP, SVEP1, SVIL, SWAP70, SYAP1, SYBU, SYK, SYMPK, SYNC, SYNCRIP, SYNE1, SYNE2, SYNJ1, SYNJ2
SYNM, SYNPO, SYNPO2, SYNPO2L, SYNRG, SYT1, SYT2, SYTL2, TAB1, TAB2, TACC1, TACC2, TACC3, TAF15, TAF4B, TAF7L, TAF8, TAFA2, TAFAZZIN, TAGLN, TALDO1, TAMALIN, TANGO2, TANK, TAOK1, TAOK2, TAOK3, TAPT1, TARBP2, TARDBP, TARS1, TARS3, TASL, TAX1BP1, TAX1BP3, TBATA, TBC1D10B, TBC1D13, TBC1D15, TBC1D17, TBC1D2, TBC1D21, TBC1D24, TBC1D25, TBC1D31, TBC1D32, TBC1D4, TBC1D7, TBC1D8B, TBCA
TBCB, TBCC, TBCCD1, TBCD, TBCE, TBCEL, TBCK, TBK1, TBPL1, TBPL2, TBX5, TCAP, TCF25, TCHP, TCIM, TCL1A, TCP1, TCP11L2, TCTE1, TCTN1, TCTN2, TDP1, TDP2, TDRD1, TDRD3, TDRD5, TDRD6, TDRD7, TDRD9, TDRG1, TDRKH, TDRP, TEC, TEDC1, TEDC2, TEK, TEKT1, TEKT2, TEKT3, TEKT4, TEKT5, TEKTIP1, TEKTL1, TELO2, TENM1, TENM4, TENT2, TENT4A, TENT4B, TENT5A
TENT5B, TENT5C, TEPSIN, TERF1, TERF2IP, TERT, TES, TESC, TESK1, TESMIN, TESPA1, TET3, TEX10, TEX14, TEX15, TEX19, TEX22, TEX264, TEX44, TEX9, TFDP1, TFDP3, TFE3, TFEB, TFF3, TFIP11, TFR2, TGFB1I1, TGFBRAP1, TGM2, TGM3, TGM5, TGM6, TGS1, TH, THAP11, THAP4, THEM4, THEMIS, THEMIS2, THG1L, THOC1, THOC2, THOC5, THOC7, THOP1, THRA, THRSP, THTPA, THUMPD3
TIA1, TIAL1, TIAM2, TICAM1, TICAM2, TIFA, TIGAR, TIPIN, TIPRL, TIRAP, TK1, TKTL1, TLE6, TLK2, TLN1, TLN2, TM4SF19, TM9SF2, TMEM100, TMEM119, TMEM127, TMEM131L, TMEM134, TMEM18, TMEM184A, TMEM196, TMEM201, TMEM209, TMEM216, TMEM250, TMEM258, TMEM67, TMEM86B, TMEM8B, TMF1, TMIGD1, TMOD1, TMOD2, TMOD3, TMOD4, TMPRSS13, TMSB10, TMSB15A, TMSB15B, TMSB15C, TMSB4X, TMSB4Y, TMT1A, TMT1B, TMUB1
TNFAIP1, TNFAIP3, TNFAIP8, TNFAIP8L1, TNFAIP8L2, TNFAIP8L3, TNFRSF10A, TNFRSF8, TNFSF11, TNFSF14, TNIK, TNIP1, TNIP2, TNK1, TNK2, TNKS, TNKS1BP1, TNKS2, TNMD, TNNI3K, TNPO1, TNPO2, TNPO3, TNRC6A, TNRC6B, TNS1, TNS2, TNS4, TOB1, TOB2, TOGARAM1, TOLLIP, TOM1, TOM1L1, TOMM34, TOMT, TONSL, TOP2A, TOPAZ1, TOPBP1, TOR1A, TOR3A, TP53, TP53BP2, TP53I13, TP53INP1, TP53INP2, TP53RK, TP53TG3E, TP53TG5
TP73, TPGS1, TPGS2, TPI1, TPM1, TPM2, TPM3, TPM4, TPMT, TPP2, TPPP, TPPP2, TPPP3, TPR, TPRG1, TPRKB, TPRN, TPT1, TPTE2, TPX2, TRADD, TRAF2, TRAF3, TRAF3IP1, TRAF4, TRAF5, TRAF6, TRAF7, TRAIP, TRAK1, TRAK2, TRAPPC14, TRAPPC2, TRAPPC2B, TRAPPC2L, TRAPPC9, TRARG1, TRDMT1, TREML1, TREX1, TRIB2, TRIM10, TRIM11, TRIM15, TRIM16, TRIM16L, TRIM17, TRIM2, TRIM21, TRIM22
TRIM23, TRIM24, TRIM25, TRIM26, TRIM27, TRIM29, TRIM3, TRIM31, TRIM32, TRIM34, TRIM35, TRIM36, TRIM37, TRIM38, TRIM39, TRIM4, TRIM41, TRIM43, TRIM45, TRIM46, TRIM47, TRIM48, TRIM5, TRIM50, TRIM52, TRIM54, TRIM55, TRIM56, TRIM6, TRIM62, TRIM63, TRIM65, TRIM67, TRIM68, TRIM69, TRIM7, TRIM71, TRIM75, TRIM8, TRIM9, TRIO, TRIOBP, TRIP10, TRIP11, TRIP4, TRIP6, TRIT1, TRMT1, TRMT11, TRMT112
TRMT2A, TRMT44, TRMT5, TRNAU1AP, TRNT1, TROAP, TRPC4AP, TRPV2, TRPV3, TRUB1, TSC1, TSC2, TSC22D1, TSC22D3, TSC22D4, TSG101, TSGA10, TSKS, TSN, TSNAX, TSNAXIP1, TSPAN33, TSPOAP1, TSPY1, TSPY10, TSPY2, TSPY3, TSPY4, TSPY8, TSPY9, TSPYL2, TSR3, TSSC4, TSSK1B, TSSK2, TSSK6, TSTD1, TTBK1, TTBK2, TTC12, TTC17, TTC21B, TTC23L, TTC28, TTC29, TTC3, TTC4, TTC41P, TTC5, TTC7A
TTC7B, TTC8, TTF2, TTI1, TTLL1, TTLL11, TTLL12, TTLL3, TTLL4, TTLL5, TTLL6, TTLL7, TTLL8, TTLL9, TTN, TTPA, TTR, TUB, TUBA1A, TUBA1B, TUBA1C, TUBA3C, TUBA3D, TUBA3E, TUBA4A, TUBA4B, TUBA8, TUBAL3, TUBB, TUBB1, TUBB2A, TUBB2B, TUBB3, TUBB4A, TUBB4B, TUBB6, TUBB8, TUBB8B, TUBD1, TUBE1, TUBG1, TUBG2, TUBGCP2, TUBGCP3, TUBGCP4, TUBGCP5, TUBGCP6, TUG1, TULP1, TULP2
TULP3, TULP4, TUT4, TUT7, TWF1, TWF2, TWIST2, TXK, TXLNG, TXN, TXNDC17, TXNDC2, TXNDC8, TXNDC9, TXNIP, TXNL1, TXNRD1, TXNRD3, TYMS, U2AF1L4, UACA, UAP1, UBA1, UBA2, UBA5, UBA52, UBA7, UBAC1, UBAP1, UBAP2, UBAP2L, UBASH3A, UBASH3B, UBB, UBC, UBD, UBE2D1, UBE2E3, UBE2I, UBE2K, UBE2L3, UBE2N, UBE2O, UBE2Q1, UBE2Q2, UBE2Z, UBE3A, UBE3D, UBE4A, UBE4B
UBIAD1, UBL4A, UBL4B, UBL5, UBQLN1, UBQLN2, UBQLN4, UBR1, UBR4, UBR5, UBTD2, UBTFL1, UBXN1, UBXN11, UBXN2A, UBXN2B, UBXN6, UCHL1, UCHL3, UCHL5, UCKL1, UFD1, UFL1, UFM1, UFSP1, UFSP2, UGP2, UGT1A1, UGT2B28, ULK1, ULK3, UMODL1, UNC119, UNC13A, UNC13B, UNC13C, UNC13D, UNC45A, UNC45B, UNC5CL, UNK, UNKL, UPB1, UPF1, UPF2, UPF3A, UPF3B, UPRT, URGCP, URI1
URM1, UROD, USH1C, USH1G, USO1, USP10, USP11, USP12, USP13, USP14, USP15, USP16, USP17L6P, USP18, USP2, USP20, USP21, USP22, USP25, USP26, USP27X, USP29, USP3, USP33, USP35, USP36, USP38, USP4, USP44, USP45, USP46, USP47, USP48, USP49, USP5, USP50, USP6, USP7, USP8, USP9X, UTRN, UXT, VASH1, VASH2, VASP, VAT1, VBP1, VCL, VCP, VCPIP1
VCPKMT, VDR, VEGFA, VHL, VIL1, VIM, VIPAS39, VIRMA, VMAC, VPS25, VPS26A, VPS26B, VPS29, VPS35, VPS36, VPS39, VPS41, VPS4A, VRK1, VRK2, VRK3, VTA1, VWA3B, WAPL, WARS1, WAS, WASF1, WASF2, WASF3, WASH2P, WASH3P, WASHC1, WASHC5, WASL, WBP11, WBP2, WDFY2, WDFY3, WDPCP, WDR1, WDR11, WDR18, WDR19, WDR20, WDR26, WDR35, WDR37, WDR41, WDR44, WDR45
WDR47, WDR48, WDR54, WDR55, WDR6, WDR62, WDR73, WDR77, WDR81, WDR82, WDR83, WDR90, WHAMM, WHRN, WIPF1, WIPF2, WIPF3, WIPI1, WNK1, WNK2, WNK3, WRAP73, WRNIP1, WT1, WTAP, WTIP, WWC1, WWC2, WWC3, WWOX, WWP1, WWTR1, XAF1, XDH, XIAP, XKR8, XPC, XPNPEP1, XPNPEP3, XPO1, XPO4, XPO5, XPO6, XPO7, XPOT, XRCC2, XRCC3, XRCC6, XRN1, XRRA1
YAE1, YAP1, YARS1, YBX1, YBX2, YBX3, YES1, YIPF3, YKT6, YOD1, YPEL5, YRDC, YTHDC2, YTHDF1, YTHDF2, YTHDF3, YWHAB, YWHAE, YWHAG, YWHAQ, YWHAZ, YY1AP1, ZAP70, ZAR1, ZAR1L, ZBED3, ZBED4, ZBED6, ZBP1, ZBTB33, ZBTB42, ZBTB49, ZC3H12A, ZC3H12D, ZC3H15, ZC3HAV1, ZC4H2, ZCCHC3, ZCCHC4, ZDHHC19, ZDHHC20, ZFAND1, ZFAND2A, ZFAND5, ZFAND6, ZFAT, ZFHX3, ZFP36, ZFP36L1, ZFP36L2
ZFR, ZFTRAF1, ZFYVE16, ZFYVE19, ZFYVE26, ZFYVE28, ZFYVE9, ZG16B, ZIC1, ZIC2, ZIC3, ZKSCAN3, ZMIZ1, ZMYND10, ZMYND15, ZMYND19, ZMYND8, ZNF175, ZNF185, ZNF207, ZNF268, ZNF274, ZNF322, ZNF346, ZNF354C, ZNF365, ZNF383, ZNF385A, ZNF395, ZNF396, ZNF397, ZNF415, ZNF425, ZNF540, ZNF593, ZNF598, ZNF622, ZNF687, ZNF689, ZNF703, ZNF706, ZNF746, ZNFX1, ZNHIT3, ZNRD2, ZNRF2, ZPR1, ZRANB1, ZSWIM8, ZUP1
ZW10, ZYG11B, ZYX